NYNRIN (NYN domain and retroviral integrase containing)
Signalling relations curated in SPIKE. Organism: Homo sapiens.

- Interacts with: AGTPBP1 (IP) [PMID 16713569]